Relations of Homo sapiens SPMIP6 in Comparative Toxicogenomics Database, through Pathway Commons
Pathway Commons computed the links between genes from records about chemicals. Many just mean that two genes share a chemical or a treatment in the cited papers.

SPMIP6 has its expression controlled by INS [PMID 28628672]; NOG [PMID 27188386].
SPMIP6 is affected by (-)-epigallocatechin 3-gallate [PMID 22079256]; 3-isobutyl-1-methyl-7H-xanthine [PMID 28628672]; 4,4'-sulfonyldiphenol [PMID 28628672, 30616060]; Resveratrol [PMID 23557933]; acrylamide [PMID 32763439]; bisphenol A [PMID 28628672]; bisphenol F [PMID 28628672]; cisplatin [PMID 27392435]; copper(II) sulfate [PMID 19549813]; cyclosporin A [PMID 27989131]; dexamethasone [PMID 28628672]; dorsomorphin [PMID 27188386]; entinostat [PMID 26272509, 27188386]; indometacin [PMID 28628672]; methylmercury chloride [PMID 34089799]; potassium chromate [PMID 22079256]; propanal [PMID 26079696]; rotenone [PMID 29955902]; silicon dioxide [PMID 25895662]; valproic acid [PMID 25979313, 28001369, 29154799].